MNXR175796: RXN-10663.c

Reaction: a reduced two electron carrier + O-(S-hexadecanoylpantetheine-4'-phosphoryl)-L-serine residue = O-(S-9Z-hexadecenoylpantetheine-4'-phosphoryl)-L-serine residue + Acceptor
Not balanced or not checked.
EC numbers: 1.14.99.-

The same reaction in each source database:
- ModelSEED rxn21017 (RXN-10663.c): Palmitoyl-ACP + Donor-H2 = Acceptor + Palmitoleoyl-ACPs
